Caption: Schematic representation of the biosynthetic pathway of emetine, cephaeline, and related alkaloidal glucosides found in P. ipecacuanha (*) and A. lamarckii (†).
Paper: The New β-D-Glucosidase in Terpenoid-Isoquinoline Alkaloid  Biosynthesis in Psychotria  ipecacuanha. Taiji Nomura, et al. J Biol Chem. 2008 Dec 12;283(50):34650-34659. PMC3259899, F1
Pathway figure: Schematic representation of the biosynthetic pathway of emetine,  cephaeline, and related alkaloidal glucosides found in P
